Compound: 2-Acetolactate
KEGG compound C00900
Also called: 2-Hydroxy-2-methyl-3-oxobutanoic acid

[Properties]
- Formula: C5H8O4
- Exact mass: 132.0423
- Mol weight: 132.11

[Reactions]
- 2-Acetolactate + CO2 <=> 2 Pyruvate (R00006, EC 2.2.1.6)
- 2-Acetolactate + Thiamin diphosphate <=> 2-(alpha-Hydroxyethyl)thiamine diphosphate + Pyruvate (R03050, EC 2.2.1.6)
- 2-Acetolactate + NADPH + H+ <=> 2,3-Dihydroxy-3-methylbutanoate + NADP+ (R03051, EC 1.1.1.86)
- 2-Acetolactate <=> 3-Hydroxy-3-methyl-2-oxobutanoic acid (R03052, EC 5.4.99.3)

[Classification]
- Lipids > FA  Fatty acyls > FA01 Fatty Acids and Conjugates > FA0105 Hydroxy fatty acids

[Cross-references]
- PubChem: 4156
- LIPIDMAPS: LMFA01050472
- KNApSAcK: C00019658
- NIKKAJI: J431.537E
